Relations of Homo sapiens RPL13A in PhosphoSitePlus, through Pathway Commons

RPL13A has its phosphorylation controlled by DAPK1 [PMID 18995835, 22771119, 23071094, 23312004]; DAPK3 [PMID 18995835, 22771119, 23071094, 23312004].